A glycan

## Properties
  Mass: 1933.8
  Composition: (Gal)2 (GlcNAc)4 (LFuc)2 (Man)3

The glycan described above: (Gal)2 (GlcNAc)4 (LFuc)2 (Man)3
KEGG glycan G12009

## Cross-references
  CCSD
  GlyTouCan: G10627KR
  JCGGDB: JCGG-STR015794
